Left side:
- (3E)-decenoyl-CoA [trans-dec-3-enoyl-CoA(4−)]: CHEBI:84793; formula C31H48N7O17P3S, charge -4; SMILES CCCCCC/C=C/CC(=O)SCCNC(=O)CCNC(=O)[C@H](O)C(C)(C)COP(=O)([O-])OP(=O)([O-])OC[C@H]1O[C@@H](n2cnc3c(N)ncnc32)[C@H](O)[C@@H]1OP(=O)([O-])[O-]
Right side:
- (2E)-decenoyl-CoA [trans-dec-2-enoyl-CoA(4−)]: CHEBI:61406; formula C31H48N7O17P3S, charge -4; SMILES CCCCCCC/C=C/C(=O)SCCNC(=O)CCNC(=O)[C@H](O)C(C)(C)COP(=O)([O-])OP(=O)([O-])OC[C@H]1O[C@@H](n2cnc3c(N)ncnc32)[C@H](O)[C@@H]1OP(=O)([O-])[O-]
Reaction SMILES (left to right): CCCCCC/C=C/CC(=O)SCCNC(=O)CCNC(=O)[C@H](O)C(C)(C)COP(=O)([O-])OP(=O)([O-])OC[C@H]1O[C@@H](N2C=NC3=C2N=CN=C3N)[C@H](O)[C@@H]1OP(=O)([O-])[O-]>>CCCCCCC/C=C/C(=O)SCCNC(=O)CCNC(=O)[C@H](O)C(C)(C)COP(=O)([O-])OP(=O)([O-])OC[C@H]1O[C@@H](N2C=NC3=C(N)N=CN=C32)[C@H](O)[C@@H]1OP(=O)([O-])[O-]
Status: approved, chemically balanced.

Enzymes curated in Swiss-Prot (12 proteins, 6 organisms):
- Homo sapiens (Human): ECI2, Enoyl-CoA delta isomerase 2 (O75521; physiological direction left-to-right; experimental; PMID:25515061); ECI1, Enoyl-CoA delta isomerase 1, mitochondrial (P42126; physiological direction left-to-right; curator inference; PMID:26474213, PMID:7818490); EHHADH, Peroxisomal bifunctional enzyme (Q08426; physiological direction left-to-right; by similarity)
- Rattus norvegicus (Rat): Ehhadh, Peroxisomal bifunctional enzyme (P07896; physiological direction left-to-right; experimental; PMID:2303409); Eci1, Enoyl-CoA delta isomerase 1, mitochondrial (P23965; physiological direction left-to-right; curator inference; PMID:8218206); Eci2, Enoyl-CoA delta isomerase 2 (Q5XIC0; physiological direction left-to-right; by similarity)
- Cavia porcellus (Guinea pig): EHHADH, Peroxisomal bifunctional enzyme (P55100; physiological direction left-to-right; by similarity)
- Danio rerio (Zebrafish) (Brachydanio rerio): ehhadh, Peroxisomal bifunctional enzyme (Q6NYL3; physiological direction left-to-right; by similarity)
- Mus musculus (Mouse): Eci1, Enoyl-CoA delta isomerase 1, mitochondrial (P42125; physiological direction left-to-right; by similarity); Ehhadh, Peroxisomal bifunctional enzyme (Q9DBM2; physiological direction left-to-right; by similarity); Eci2, Enoyl-CoA delta isomerase 2 (Q9WUR2; physiological direction left-to-right; by similarity)
- Pongo abelii (Sumatran orangutan) (Pongo pygmaeus abelii): EHHADH, Peroxisomal bifunctional enzyme (Q5R5M8; physiological direction left-to-right; by similarity)

Literature: PMID:2303409

These participants make up RHEA:45752: (3E)-decenoyl-CoA = (2E)-decenoyl-CoA
Gene Ontology function: GO:0004165 delta(3)-delta(2)-enoyl-CoA isomerase activity
Cross-references: Reactome R-HSA-109998.4; MetaCyc RXN-14804
Specific form of: a (3E)-enoyl-CoA = a 4-saturated (2E)-enoyl-CoA (RHEA:45228)
